MGA: pathway-derived functional interactions
Reactome functional interaction network. Organism: Homo sapiens.

- MGA is acted on by [expression control, same complex, shared input] E2F6.
- MGA is acted on by [expression control, same complex] MAX.
- MGA is functionally linked, without direction, to [same complex, shared input] CBX3, EHMT1, EHMT2, L3MBTL2, PCGF6, RING1, RNF2, TFDP1, YAF2.